Prenalterol
KEGG drug group DG00221

[Class]
Cardiovascular agent
DG01703  Cardiotonic
DG01702  Phenethylamine cardiotonic

[Members]
C07533  Prenalterol
D05606  Prenalterol hydrochloride (USAN)

[Comment]
ATC code: C01CA13
